Organism: Pseudomonas aeruginosa PAO1
Source: PAMDB

Proteins
Glucokinase (glk, PA3193)

Metabolites
Hydrogen ion; ADP; ATP; Water; phosphate; b-D-Glucose; Gluconolactone; D-gluconate; α-D-glucose 6-phosphate; β-D-glucose 6-phosphate; α-D-glucopyranose 1-phosphate

Pathway: glucose and glucose-1-phosphate degradation (GLUCOSE1PMETAB-PWY)